TIRAP in the Mechanism of Inflammation
TIRAP in the Mechanism of Inflammation. Sajjan Rajpoot, et al. Front Immunol. 2021;12:697588. PMC8297548, F2

TIRAP interacting machinery in the activation of inflammatory signaling. The membrane localized TIRAP initiates the downstream signaling via its interaction with upstream membrane bound receptors TLR4, TLR2 and RAGE as well as with membrane localized kinases BTK, p85α subunit of PI3K and BCAP. In TLR4 mediated signaling, the membrane localized TIRAP also interacts with TRAF6 for transactivation of the p65 in NF-κB pathway. The downstream inflammatory signaling via cytoplasmic TIRAP involves an interaction with protein kinase PKCδ and p38 MAPK as well as with IRAK2 and AP-1 subunit c-Jun, respectively. The negative regulators of TIRAP protein including SOCS1, CLIP170, IRAK1/4 and Triad3A are involved in interactions with TIRAP for its ubiquitination and proteasomal degradation (U&PD) and hence downregulation in inflammatory response mediated via TIRAP. TLR- Toll -interleukin-1 receptor; TIRAP- Toll-interleukin-1 Receptor (TIR) domain-containing adaptor protein; MyD88- Myeloid differentiation factor 88; RAGE- Receptor for advanced glycation end-products; BTK- Bruton’s tyrosine kinase; PI3K- phosphoinositide 3-kinase; BCAP- B-cell adaptor for phosphoinositide 3-kinase; TRAF6, Tumor necrosis factor receptor (TNFR)-associated factor 6; NF-κB, Nuclear Factor kappa-light-chain-enhancer of activated B cells; PKCδ, protein kinase c delta; p38 MAPK, p38 mitogen-activated protein kinase; AP-1, Activator protein 1; SOCS1, Suppressor of cytokine signaling 1; CLIP170, Cytoplasmic linker protein 170; IRAK, interleukin-1 receptor-associated kinase; IKK, IκB kinase; and IκB, nuclear factor of kappa light polypeptide gene enhancer in B-cells inhibitor.

Text mining of the figure suggests these Homo sapiens genes: SOCS1, IRAK1, TIRAP, TLR4, TRAF6, BTK, IRAK2, MYD88, HMGB1, TLR2, IRAK4, TLR1, TLR6
Text mining of the figure suggests these Mus musculus genes: Socs1, Irak1, Tirap, Tlr4, Traf6, Btk, Irak2, Myd88, Hmgb1, Tlr2, Irak4, Tlr1, Tlr6
